Compound: 1-Acetylaspidoalbidine
KEGG compound C09019

Properties:
Formula: C21H26N2O2
Exact mass: 338.1994
Mol weight: 338.44

Classification:
Phytochemical compounds > Alkaloids > Alkaloids derived from tryptophan and anthranilic acid > Indole alkaloids

Cross-references:
CAS: 56197-21-8
PubChem: 11211
KNApSAcK: C00001673
NIKKAJI: J2.767.828I
